# Nucleoli rim
Organism: Homo sapiens
Source: HPA subcellular, main location

Members (32):
1. ACTL6B, ATAD1, ATXN7L2, CSRNP3, DENND4A, DTWD1, EMG1, EN1, ETV4, FAM131A, FAM3A, GNL3, GPALPP1, INTS4, IQGAP3, LYAR, METTL22, MKI67, MPND, NPM1, PARP10, PDCD11, PTPN11, PWP1, RIOX1, RRN3, SFR1, SRFBP1, VAX1, WDR82, ZCCHC10, ZNF816